7 alpha-hydroxy-4-cholesten-3-one
Danio rerio, Comparative Toxicogenomics Database, MeSH C002656

Effects on cell and tissue processes:
- [[chromic chloride results in increased abundance of Chromium] which affects bile acid metabolic process] which results in increased abundance of 7 alpha-hydroxy-4-cholesten-3-one, in Embryo, Nonmammalian (PMID 36727205)
- [[Potassium Dichromate results in increased abundance of Chromium] which affects bile acid metabolic process] which results in increased abundance of 7 alpha-hydroxy-4-cholesten-3-one, in Embryo, Nonmammalian (PMID 36727205)
